ZDB-PUB-180829-2
GO-CAM causal activity model. Organism: Danio rerio.

Activities:
1. endopeptidase activity, enabled by caspa [direct assay: PMID 30150286]
   input: il1b [PMID 30150286]
   provides input for step 2 (caspb endopeptidase activity) [direct assay: PMID 30150286]

2. endopeptidase activity, enabled by caspb [direct assay: PMID 30150286]
   input: il1b [PMID 30150286]
Other statements:
- canonical inflammasome complex (made of caspa, nlrp1, pycard) [physical interaction: PMID 30150286]
- canonical inflammasome complex (made of caspb, nlrp1, pycard) [physical interaction: PMID 30150286]

Gene products: caspa, caspb, il1b, nlrp1, pycard